Reaction: 2-Deoxy-D-ribose 5-phosphate <-> D-Glyceraldehyde 3-phosphate + Acetaldehyde (SABIO-RK)

Escherichia coli: deoxyribose-phosphate aldolase (EC 4.1.2.4), deoC (P0A6L0). Source: Structure-based mutagenesis approaches toward expanding the substrate specificity of D-2-deoxyribose-5-phosphate aldolase (PMID 12467706).
  - 2-Deoxy-D-ribose 5-phosphate => Acetaldehyde + D-Glyceraldehyde 3-phosphate; recombinant; pH 7.5, 25 °C; concentration(2-Deoxy-D-ribose 5-phosphate) 1e-05 to 0.004 M, kcat/Km(2-Deoxy-D-ribose 5-phosphate) 1.06e+05 ± 2000 M^-1 s^-1, Km(2-Deoxy-D-ribose 5-phosphate) 0.00064 ± 1e-05 M, kcat 68 ± 1 s^-1
  - 2-Deoxy-D-ribose 5-phosphate => Acetaldehyde + D-Glyceraldehyde 3-phosphate; kcat 0.58 ± 0.05 s^-1, concentration(2-Deoxy-D-ribose 5-phosphate) 1e-05 to 0.004 M, kcat/Km(2-Deoxy-D-ribose 5-phosphate) 10 ± 1 M^-1 s^-1, Km(2-Deoxy-D-ribose 5-phosphate) 0.061 ± 0.011 M
  - 2-Deoxy-D-ribose 5-phosphate => D-Glyceraldehyde 3-phosphate + Acetaldehyde; Km(2-Deoxy-D-ribose 5-phosphate) 0.0043 ± 0.0003 M, kcat/Km(2-Deoxy-D-ribose 5-phosphate) 9500 ± 700 M^-1 s^-1, kcat 41 ± 1 s^-1, concentration(2-Deoxy-D-ribose 5-phosphate) 1e-05 to 0.004 M
  - 2-Deoxy-D-ribose 5-phosphate => Acetaldehyde + D-Glyceraldehyde 3-phosphate; concentration(2-Deoxy-D-ribose 5-phosphate) 1e-05 to 0.004 M, kcat/Km(2-Deoxy-D-ribose 5-phosphate) 1.3 M^-1 s^-1
  - 2-Deoxy-D-ribose 5-phosphate => D-Glyceraldehyde 3-phosphate + Acetaldehyde; kcat/Km(2-Deoxy-D-ribose 5-phosphate) 0.0013 M^-1 s^-1, concentration(2-Deoxy-D-ribose 5-phosphate) 1e-05 to 0.004 M
  - 2-Deoxy-D-ribose 5-phosphate => D-Glyceraldehyde 3-phosphate + Acetaldehyde; concentration(2-Deoxy-D-ribose 5-phosphate) 1e-05 to 0.004 M, kcat/Km(2-Deoxy-D-ribose 5-phosphate) 0.9 ± 0.1 M^-1 s^-1
Homo sapiens: deoxyribose-phosphate aldolase (EC 4.1.2.4), DERA (Q9Y315). Source: Purification and properties of deoxyriboaldolase from human erythrocytes (PMID 4989681).
  - 2-Deoxy-D-ribose 5-phosphate => D-Glyceraldehyde 3-phosphate + Acetaldehyde; tissue erythrocyte; rate law Michaelis-Menten; pH 7.4, 37 °C; concentration(2-Deoxy-D-ribose 5-phosphate) 8.2e-05 to 0.00328 M, Km(2-Deoxy-D-ribose 5-phosphate) 9.6e-05 M, concentration(unknown compound) 0.31 mg/ml, Vmax 2.667e-07 M s^-1
  - 2-Deoxy-D-ribose 5-phosphate => Acetaldehyde + D-Glyceraldehyde 3-phosphate; tissue erythrocyte; activated by Citrate; rate law Michaelis-Menten; pH 7.4, 37 °C; concentration(Citrate) 0.0002 M, concentration(unknown compound) 0.31 mg/ml, concentration(2-Deoxy-D-ribose 5-phosphate) 8.2e-05 to 0.00328 M, Km(2-Deoxy-D-ribose 5-phosphate) 0.000134 M, Vmax 4.472e-07 M s^-1
  - 2-Deoxy-D-ribose 5-phosphate => D-Glyceraldehyde 3-phosphate + Acetaldehyde; tissue erythrocyte; activated by Citrate; rate law Michaelis-Menten; pH 7.4, 37 °C; concentration(2-Deoxy-D-ribose 5-phosphate) 8.2e-05 to 0.00328 M, concentration(unknown compound) 0.31 mg/ml, concentration(Citrate) 0.0004 M, Vmax 4.972e-07 M s^-1, Km(2-Deoxy-D-ribose 5-phosphate) 0.000153 M
  - 2-Deoxy-D-ribose 5-phosphate => Acetaldehyde + D-Glyceraldehyde 3-phosphate; tissue erythrocyte; activated by Citrate; rate law Michaelis-Menten; pH 7.4, 37 °C; Km(2-Deoxy-D-ribose 5-phosphate) 0.000304 M, Vmax 1.069e-06 M s^-1, concentration(Citrate) 0.002 M, concentration(2-Deoxy-D-ribose 5-phosphate) 8.2e-05 to 0.00328 M, concentration(unknown compound) 0.31 mg/ml
  - 2-Deoxy-D-ribose 5-phosphate => D-Glyceraldehyde 3-phosphate + Acetaldehyde; tissue erythrocyte; activated by Citrate; rate law Michaelis-Menten; pH 7.4, 37 °C; Vmax 1.158e-06 M s^-1, Km(2-Deoxy-D-ribose 5-phosphate) 0.000361 M, concentration(unknown compound) 0.31 mg/ml, concentration(2-Deoxy-D-ribose 5-phosphate) 8.2e-05 to 0.00328 M, concentration(Citrate) 0.004 M
Lactobacillus plantarum: deoxyribose-phosphate aldolase (EC 4.1.2.4), deoC (Q88Z64). Source: Deoxyribose aldolase from Lactobacillus plantarum (PMID 14434864).
  - 2-Deoxy-D-ribose 5-phosphate => D-Glyceraldehyde 3-phosphate + Acetaldehyde; pH 6.3, 37 °C; concentration(2-Deoxy-D-ribose 5-phosphate) 0.0001 to 0.003 M, Km(2-Deoxy-D-ribose 5-phosphate) 0.00064 M, concentration(unknown compound) 0.00038 mg/ml
  - D-Glyceraldehyde 3-phosphate + Acetaldehyde => 2-Deoxy-D-ribose 5-phosphate; pH 6.3, 37 °C; concentration(Acetaldehyde) 0.00035 to 0.0048 M, Km(Acetaldehyde) 0.00111 M, concentration(unknown compound) 0.0002 mg/ml
  - D-Glyceraldehyde 3-phosphate + Acetaldehyde => 2-Deoxy-D-ribose 5-phosphate; pH 6.3, 37 °C; concentration(unknown compound) 0.0002 mg/ml, concentration(Acetaldehyde) 0.036 M, concentration(D-Glyceraldehyde 3-phosphate) 0.00025 to 0.005 M, Km(D-Glyceraldehyde 3-phosphate) 0.00071 M
  - Acetaldehyde + D-Glyceraldehyde 3-phosphate => 2-Deoxy-D-ribose 5-phosphate; Keq 0.00024 M, concentration(Enzyme) 0.0047 mg/ml